# PPYR1
Organism: Homo sapiens

Ligands in cell-cell communication lists:
1. PPY (Pancreatic polypeptide prohormone): listed by Qiao 2014
2. PYY (Peptide YY): listed by Qiao 2014